# Lyz2
Organism: Mus musculus
Protein name: Lysozyme C-2

Receptors in cell-cell communication lists:
Itgal (Integrin alpha-L): listed by LIANA mouse consensus, OmniPath ligrecextra; PMID 32196115